Pathway figure: Involvement of WDHD1 in the Occurrence of Esophageal Cancer as a Downstream Target of PI3K/AKT Pathway
Paper: The Involvement of WDHD1 in the Occurrence of Esophageal Cancer as a Downstream Target of PI3K/AKT Pathway. Qingying Xian, et al. J Oncol. 2022;2022:5871188. PMC9005294, F3
Text mining of the figure suggests these Homo sapiens genes: PDK2, PTEN, BAD, MMP9, MMP2, PI3, MDM2
Text mining of the figure suggests these Mus musculus genes: rs, Pdk2, Pten, Bad, Mmp9, Mmp2, Mdm2

Caption: Mechanism of the PI3K/AKT pathway in esophageal cancer. RS: regulatory subunit; AKT (grey): inactive state; AKT (blue): activated state.
